Data on one enzyme class from the literature (BRENDA) (part 1 of 4)
Reaction: 2 ATP + NH3 + hydrogencarbonate = 2 ADP + phosphate + Carbamoyl phosphate

Reaction and mechanism:
- 2 ATP + NH3 + hydrogencarbonate = 2 ADP + phosphate + carbamoyl phosphate (depending on their physiological role, carbonyl phosphate synthetases use either glutamine or free ammonia as the nitrogen donor for carbamoyl phosphate synthesis, all enzymes contain the structurally equivalent of a triad-type glutamine amidotransferase, GAT, domain); Lithobates catesbeianus [Saeed-Kothe 2003]
- 2 ATP + NH3 + hydrogencarbonate = 2 ADP + phosphate + carbamoyl phosphate (depending on their physiological role, carbonyl phosphate synthetases uses either glutamine or free ammonia as the nitrogen donor for carbamoyl phosphate synthesis, all enzymes contain the structurell equivalent of a triad-type glutamine amidotransferase, GAT, domain); Homo sapiens [Saeed-Kothe 2003]
- 2 ATP + NH3 + hydrogencarbonate = 2 ADP + phosphate + carbamoyl phosphate (depending on their physiological role, carbonyl phosphate synthetasese uses either glutamine or free ammonia as the nitrogen donor for carbamoyl phosphate synthesis, all enzymes contain the structurell equivalent of a triad-type glutamine amidotransferase, GAT, domain); Rattus norvegicus [Saeed-Kothe 2003]
- 2 ATP + NH3 + hydrogencarbonate = 2 ADP + phosphate + carbamoyl phosphate (non-glutamine-utilizing enzymes, lacking the catalytic cysteine residue, can generate carbamoyl phosphate only in presence of free ammonia); Lithobates catesbeianus [Saeed-Kothe 2002]
- 2 ATP + NH3 + hydrogencarbonate = 2 ADP + phosphate + carbamoyl phosphate (the enzyme is enzymologically and structurally a carbamate kinase, stoichiometry); Pyrococcus furiosus [Uriarte 1999]
- 2 ATP + NH3 + hydrogencarbonate = 2 ADP + phosphate + carbamoyl phosphate (the enzyme structure is ill-suited for catalysing the characteristic three-step reaction of carbamoyl-phosphate synthetase and supports the view that the carbamate kinase-like carbamoyl-phosphate synthetase is in fact a highly thermostable and very slow carbamate kinase that, in extreme environment of Pyrococcus furiosus, may have the new function of making, rather than using, carbamoyl phosphate); Pyrococcus furiosus [Ramon-Maiques 2000]

Natural substrates and products:
- Rana cancrivora up-regulates hepatic carbamoyl phosphate synthetase I activity and tissue osmolyte levels in response to increased salinity; Fejervarya cancrivora [Wright 2004]
- polymorphism of carbamyl phosphate synthetase I, certain carbamyl phosphate synthetase I alleles are associated with clinical outcome; Homo sapiens [Summar 2004b]
- severe hyperammonaemia and high mortality are observed in hCPS deficiency, a rare autosomal disease; Homo sapiens [Ahuja 2008]
- the enzyme might play an important role in spermiogenesis; Homo sapiens [Huo 2005]
- 2 ATP + NH3 + CO2 + H2O -> 2 ADP + phosphate + carbamoyl phosphate; Mus musculus, Mus musculus C57BL/6, Escherichia coli, Rattus norvegicus, Homo sapiens [Ogura 2010, Pekkala 2009]
- 2 ATP + NH3 + CO2 + H2O -> ?; Rattus norvegicus [Tatibana 1972]
- 2 ATP + NH3 + CO2 + H2O -> ? (enzyme is involved in arginine and urea synthesis); Mammalia [Tatibana 1972]
- 2 ATP + NH3 + CO2 + H2O -> ? (enzyme of urea cycle); Rattus norvegicus [Alonso 1987]
- 2 ATP + NH3 + CO2 + H2O -> ? (first enzyme involved in the biosynthesis of urea in the liver ureotelic animals); Rattus norvegicus [Lof 1983]
- 2 ATP + NH3 + CO2 + H2O -> ? (plays a key role in the regulation of the urea cycle); Bos taurus [Elliott 1973]
- 2 ATP + NH3 + CO2 + H2O -> ? (primary ammonia-detoxifying enzyme); Phyllomedusa sauvagii, Gopherus berlandieri [Smith 1988]
- 2 ATP + NH4+ + HCO3- -> 2 ADP + phosphate + carbamoyl phosphate; Lithobates catesbeianus, Homo sapiens, Rattus norvegicus, Methanobrevibacter smithii [Saeed-Kothe 2002, Saeed-Kothe 2003, Diez-Fernandez 2013, Popa 2012]
- ATP + NH3 + CO2 + H2O -> ADP + phosphate + carbamoyl phosphate; Homo sapiens [Lopes-Marques 2012]
- ATP + NH3 + CO2 + H2O -> ADP + phosphate + carbamoyl phosphate (CPS is the rate-determining enzyme of the urea cycle and catalyzes the conversion of ammonia and bicarbonate to carbamoylphosphate in the periportal and intermediate zones of a liver lobule, overview. The enzyme is responsible for ammonia elimination); Sus scrofa [Poyck 2008]
- ATP + NH3 + CO2 + H2O -> ADP + phosphate + carbamoyl phosphate (CPS1 is a rate-limiting enzyme in the urea cycle); Homo sapiens [Butler 2008]
- ATP + NH3 + CO2 + H2O -> ADP + phosphate + carbamoyl phosphate (enzyme of the urea cycle); Sus scrofa [Davis 2000]
- ATP + NH3 + CO2 + H2O -> ADP + phosphate + carbamoyl phosphate (first step of the both the urea cycle and pyrimidine nucleotide biosynthesis patways); Clarias batrachus [Saha 1999]
- ATP + NH3 + CO2 + H2O -> ADP + phosphate + carbamoyl phosphate (the enzyme T1405N genotype influences nitric oxide production as well as vascular smooth muscle reactivity); Homo sapiens [Summar 2004a]
- ATP + NH3 + CO2 + H2O -> ADP + phosphate + carbamoyl phosphate (the first and rate-limiting step of the urea synthesis); Rattus norvegicus [Corvi 2001]
- ATP + NH3 + CO2 + H2O => ADP + phosphate + carbamoylphosphate (the product carbamoyl phosphate is used in the biosynthesis of pyrimidines, arginine, and urea); Pyrococcus furiosus [Ramon-Maiques 2000]
- ATP + NH3 + CO2 + H2O => ADP + phosphate + carbamoylphosphate (the product carbamoylphosphate is used in the biosynethsis of pyrimidines, arginine, and urea); Pyrococcus furiosus [Uriarte 1999]
- ATP + NH4+ + CO2 + H2O -> ADP + phosphate + carbamoyl phosphate; Ranoidea caerulea [Ip 2012]
- ATP + NH4+ + HCO3- + H2O -> ADP + phosphate + carbamoyl phosphate; Homo sapiens, Mus musculus [Hart 2008, Takakusa 2012]
- ATP + NH4+ + HCO3- + H2O -> ADP + phosphate + carbamoyl phosphate (the human enzyme removes excess, potentially neurotoxic ammonia via the urea cycle in a tightly regulated manner that avoids depletion of the ammonia pool, and shows inability to use glutamine as an alternative nitrogen donor); Homo sapiens [Ahuja 2008]

Substrates and products:
- this enzyme is unable to bind and utilize L-glutamine; Lithobates catesbeianus [Saeed-Kothe 2002]
- 2 ATP + L-Gln + HCO3- -> 2 ADP + phosphate + L-Glu + carbamoyl phosphate; Saccharomyces cerevisiae, Saccharomyces cerevisiae LPL26 [Eroglu 2002]
- 2 ATP + NH3 + CO2 + H2O -> 2 ADP + phosphate + carbamoyl phosphate; Homo sapiens [Ahuja 2008]
- 2 ATP + NH4+ + HCO3- -> 2 ADP + phosphate + carbamoyl phosphate; Homo sapiens, Rattus norvegicus, Phycomyces blakesleeanus, Saccharomyces cerevisiae, Saccharomyces cerevisiae LPL26 [Pierson 1980, Lusty 1978b, Alonso 1988, Eroglu 2002]
- 2 ATP + NH4+ + HCO3- -> 2 ADP + phosphate + carbamoyl phosphate (ATP in form of CoATP2-); Rattus norvegicus, Homo sapiens [Cerdan 1984, Rubio 1981]
- 2 ATP + NH4+ + HCO3- -> 2 ADP + phosphate + carbamoyl phosphate (ATP in form of MgATP2-); Rattus norvegicus, Homo sapiens, Phycomyces blakesleeanus [Lof 1983, Cohen 1980, Cerdan 1984, Pierson 1980, Alonso 1988]
- 2 ATP + NH4+ + HCO3- -> 2 ADP + phosphate + carbamoyl phosphate (ATP in form of MnATP2-); Rattus norvegicus [Cerdan 1984, Lusty 1978b]
- ATP + carbamate <=> ADP + carbamoyl phosphate; Pyrococcus furiosus, Pyrococcus abyssi [Ramon-Maiques 2000, Uriarte 1999, Purcarea 2001]
- ATP + NH3 + CO2 + H2O -> ADP + phosphate + carbamoyl phosphate; Homo sapiens, Rattus norvegicus, Sus scrofa [Summar 2004a, Corvi 2001, Davis 2000, Poyck 2008, Butler 2008]
- ATP + NH3 + CO2 + H2O -> ADP + phosphate + carbamoylphosphate; Pyrococcus abyssi [Purcarea 1996]
- ATP + NH3 + CO2 + H2O => ADP + phosphate + carbamoyl phosphate; Escherichia coli, Pyrococcus furiosus, Heteropneustes fossilis [Uriarte 1999, Saha 1999]
- ATP + NH3 + CO2 + H2O => ADP + phosphate + carbamoyl phosphate (three step reaction); Pyrococcus furiosus, Pyrococcus abyssi [Ramon-Maiques 2000, Purcarea 2001]
- ATP + NH4+ + CO2 + H2O -> ADP + phosphate + carbamoyl phosphate; Clarias batrachus [Saha 1999]
- ATP + NH4+ + CO2 + H2O -> ADP + phosphate + carbamoylphosphate; Rattus norvegicus, Mesocricetus auratus, Frog, Phyllomedusa sauvagii, Gopherus berlandieri, Homo sapiens, Lithobates catesbeianus, Mammalia, Mus musculus, Bos taurus, Xenopus laevis [Britton 1988, Lund 1987, Cohen 1988, Guadalajara 1983, Lof 1983, McIntyre 1981, Meijer 1981, Cohen 1980, Raijman 1976, Smith 1988, Alonso 1987, Powers-Lee 1987, Cerdan 1984, Lusty 1981, Britton 1981, Pierson 1980, Mori 1978, Lusty 1978a, Clarke 1976, Tatibana 1972, Elliott 1973, Brandt 1991, Alonso 1992, Britton 1990, Garcia-Espana 1991]
- ATP + NH4+ + CO2 + H2O -> ADP + phosphate + carbamoylphosphate; further papers [Hoogenkamp 2006, Schoneveld 2007, Hoogenkamp 2007, Lindley 2007, Canter 2007]
- ATP + NH4+ + CO2 + H2O -> ADP + phosphate + carbamoylphosphate (no activity with Gln); Homo sapiens, Rattus norvegicus, Pyrococcus furiosus, Phycomyces blakesleeanus [Rubio 1981, Lusty 1978b, Durbecq 1997, Alonso 1988]
- ATP + NH4+ + HCO3- + H2O -> ADP + phosphate + carbamoyl phosphate; Homo sapiens [Ahuja 2008]
- ATP + NH4+ + HCO3- + H2O -> ADP + phosphate + carbamoyl phosphate (synthesis of carbamoyl phosphate requires coordination of two hCPS active sites with ATP cleavage occurring at duplicated ATP grasp domains B and C); Homo sapiens [Hart 2008]

Cofactors:
- ATP; Rattus norvegicus, Xenopus laevis, Homo sapiens, Sus scrofa, Mus musculus, Escherichia coli, Ranoidea caerulea, Methanobrevibacter smithii [Hoogenkamp 2006, Schoneveld 2007, Hoogenkamp 2007, Lindley 2007, Canter 2007, Poyck 2008, Hart 2008, Ahuja 2008, Butler 2008, Ogura 2010, Pekkala 2009, Takakusa 2012, Lopes-Marques 2012, Diez-Fernandez 2013, Ip 2012, Popa 2012]

Metals and ions:
- Co2+ (activates); Rattus norvegicus [Lusty 1978b]
- Co2+ (divalent metal ion required, Mg2+, Mn2+ or Co2+, Km for CoATP2-: 2.2 mM); Rattus norvegicus [Cerdan 1984]
- Cs+ (monovalent cation required, ATP hydrolysis is activated in the order of the series: Tl+, Cs+, Rb+, K+, Na+. Half-maximal activation at 1-2 mM); Rattus norvegicus [Britton 1988]
- K+ (monovalent cation required, ATP hydrolysis is activated in the order of the series: Tl+, Cs+, Rb+, K+, Na+. Half-maximal activation at 1-2 mM); Rattus norvegicus [Britton 1988]
- Mg2+; Sus scrofa, Homo sapiens, Mus musculus, Escherichia coli, Rattus norvegicus [Poyck 2008, Hart 2008, Ahuja 2008, Butler 2008, Ogura 2010, Pekkala 2009]
- Mg2+ (Mg2+ and Mn2+ are equally effective activators in the direction of carbamoyl phosphate synthesis, Km: 0.17 mM); Rattus norvegicus [Lusty 1978b]
- Mg2+ (divalent metal ion required, Mg2+, Mn2+ or Co2+, Km for MgATP2-: 1.35 mM); Rattus norvegicus [Cerdan 1984]
- Mg2+ (free Mg2+ required for maximal activity); Phycomyces blakesleeanus [Alonso 1988]
- Mg2+ (requirement for free Mg2+ in addition to the MgATP2- complex, inhibits above 20 mM); Homo sapiens [Pierson 1980]
- Mn2+ (Mg2+ and Mn2+ are equally effective activators in the direction of carbamoyl phosphate synthesis. Excess Mn2+ inhibits); Rattus norvegicus [Lusty 1978b]
- Mn2+ (can substitute for Mg2+ in activation, more effective on a molar basis, free Mn2+ at 5 mM and above inhibits); Homo sapiens [Pierson 1980]
- Mn2+ (divalent metal ion required, Mg2+, Mn2+ or Co2+, Km for MnATP2-: 1.0 mM); Rattus norvegicus [Cerdan 1984]
- Na+ (monovalent cation required, ATP hydrolysis is activated in the order of the series: Tl+, Cs+, Rb+, K+, Na+); Rattus norvegicus [Britton 1988]
- Rb+ (monovalent cation required, ATP hydrolysis is activated in the order of the series: Tl+, Cs+, Rb+, K+, Na+. Half-maximal activation at 1-2 mM); Rattus norvegicus [Britton 1988]
- Tl+ (monovalent cation required, ATP hydrolysis is activated in the order of the series: Tl+, Cs+, Rb+, K+, Na+. Half-maximal activation at 0.2-0.6 mM); Rattus norvegicus [Britton 1988]

Enzyme: EC 6.3.4.16: carbamoyl-phosphate synthase (ammonia).
Class: Ligases > Forming carbon-nitrogen bonds > Other carbon-nitrogen ligases
Synonyms: Carbamoylphosphate synthase (ammonia), Carbamoylphosphate synthetase (ammonia), Carbamoylphosphate synthase, Carbamoylphosphate synthetase I, Carbamyl phosphate synthase I, Carbamylphosphate synthetase, Carbamylphosphate synthetase I, carbmoylphosphate synthetase, Carbon-dioxide-ammonia ligase, Carbamoyl-phosphate synthetase I, Carbonate kinase (phosphorylating), CPS I, EC 2.7.2.5, Carbamoylphosphate synthetase, CPS, CPSase, CPS I-like (ammonia- and N-acetyl-L-glutamate-dependent), carbamoyl-phosphate synthetase 1, carbamate kinase-like carbamoyl phosphate synthetase, carbamate kinase-like carbamoyl-phosphate synthetase, CK-like CPS, CPSI, carbamyl phosphate synthetase I, carbamoyl phosphate synthetase I, CPS1, CarB, carbamoyl phosphate synthase-1, CPS-1, carbamoylphosphate synthetase-I, CPS-I, CPSase I, carbamyl-phosphate synthetase I, mitochondrial carbamoylphosphate synthetase I, carbamoyl-phosphate synthetase, arginine-specific CPS, urea-specific CPS, carbamoyl phosphate synthetase 1, p165, carbamoyl phosphate synthetase, CPS 1, carbamoyl phosphate synthetase-1, carbamylphosphate synthetase 1, MS-s, Msm_0361
MetaCyc pathways: L-arginine biosynthesis I (via L-ornithine); L-arginine biosynthesis II (acetyl cycle); L-arginine biosynthesis III (via N-acetyl-L-citrulline); L-arginine biosynthesis IV (archaea); L-citrulline degradation; L-ornithine biosynthesis I; UMP biosynthesis I; UMP biosynthesis II; UMP biosynthesis III; allantoin degradation IV (anaerobic); guadinomine B biosynthesis; urea cycle
BRENDA pathways: arginine metabolism
KEGG pathways: Alanine, aspartate and glutamate metabolism; Biosynthesis of secondary metabolites; Microbial metabolism in diverse environments; Nitrogen metabolism; Pyrimidine metabolism
Protein:
- Rattus norvegicus, Frog, Mesocricetus auratus, Homo sapiens, Lithobates catesbeianus, Mammalia, Mus musculus, Bos taurus, Pyrococcus furiosus, Phycomyces blakesleeanus, Escherichia coli, Clarias batrachus, Heteropneustes fossilis, Fejervarya cancrivora, Sus scrofa, Pyrococcus abyssi [Britton 1988, Lund 1987, Cohen 1988, Guadalajara 1983, Lof 1983, McIntyre 1981, Meijer 1981, Cohen 1980, Raijman 1976, Alonso 1987, Powers-Lee 1987, Cerdan 1984, Lusty 1981, Britton 1981, Rubio 1981, Pierson 1980, Mori 1978, Lusty 1978a, Lusty 1978b, Clarke 1976, Tatibana 1972, Elliott 1973, Brandt 1991, Alonso 1992, Durbecq 1997]
- further papers [Alonso 1988, Britton 1990, Garcia-Espana 1991, Ramon-Maiques 2000, Uriarte 1999, Summar 2004a, Corvi 2001, Saeed-Kothe 2002, Saeed-Kothe 2003, Saha 1999, Wright 2004, Summar 2004b, Hoogenkamp 2006, Schoneveld 2007, Crouser 2006, Hoogenkamp 2007, Kim 2007, Canter 2007, Poyck 2008, Butler 2008, Pekkala 2009, Ono 2009, Nakagawa 2009, Haeberle 2011, Purcarea 1996]
- Argentine tree frog; Phyllomedusa sauvagii [Smith 1988]
- C57BL/6 mice; Mus musculus, Mus musculus C57BL/6 [Ogura 2010]
- LPL26; Saccharomyces cerevisiae, Saccharomyces cerevisiae LPL26 [Eroglu 2002]
- Sprague-Dawley rats; Rattus norvegicus [Kostiuk 2009]
- Texas tortoise; Gopherus berlandieri [Smith 1988]
- gene CPSI; Homo sapiens [Klaus 2009]
- newborn; Sus scrofa [Davis 2000]
- cpkA (Q9UWF8); Pyrococcus abyssi [Purcarea 2001]
- cps (H9ZVS7); Ranoidea caerulea [Ip 2012]
- CPS1 (P31327); Homo sapiens [Huo 2005, Pekkala 2009, Lopes-Marques 2012, Diez-Fernandez 2013, Wang 2017, Lee 2014]
- CPS1 (P31327) (African American children); Homo sapiens [Moore 2009]
- CPS1 (P31327) (gene CPSI); Homo sapiens [Hart 2008, Ahuja 2008]
- CPS1 (P31327) (isoform CPS1); Homo sapiens [Liu 2011]
- Cps1 (Q8C196); Mus musculus [Takakusa 2012, Nohara 2015]
- cps1.L (Q3S2E9); Xenopus laevis [Lindley 2007]
- Msm_0361 (A5UK38) (DSM 861); Methanobrevibacter smithii [Popa 2012]

References:
[Britton 1988] Britton, H.G.; Rubio, V. Carbamoyl-phosphate synthetase I. Kinetic of binding and dissociation of acetylglutamate and of activation and deactivation (1988), Eur. J. Biochem., 171, 615-622.
[Lund 1987] Lund, P.; Wiggins, D. Inhibition of carbamoyl-phosphate synthase (ammonia) by Tris and Hepes. Effect on Ka for N-acetylglutamate (1987), Biochem. J., 243, 273-276.
[Cohen 1988] Cohen, N.S.; Kyan, F.S.; Kyan, S.S.; Cheung, C.W.; Raijman, L. The apparent Km of ammonia for carbamoyl phosphate synthetase (ammonia) in situ (1988), Biochem. J., 229, 205-211.
[Guadalajara 1983] Guadalajara, A.M.; Rubio, V.; Grisolia, S. Inactivation of carbamoyl phosphate synthetase (ammonia) by elastase as a probe to investigate binding of the substrates (1983), Biochem. Biophys. Res. Commun., 117, 238-244.
[Lof 1983] Lof, C.; Cohen, M.; Vermeulen, L.P.; van Roermund, C.W.T.; Wanders, R.J.A.; Meijer, A.J. Properties of carbamoyl-phosphate synthetase (ammonia) in rat-liver mitochondria made permeable with toluene (1983), Eur. J. Biochem., 135, 251-258.
[McIntyre 1981] McIntyre, P.; Hoogenraad, N. Isolation of an immunologically pure preparation of carabamylphosphate synthetase (ammonia) using chromatofocusing (1981), FEBS Lett., 135, 65-69.
[Meijer 1981] Meijer, A.J.; Woerkom, G.M.; Steinman, R.; Williamson, J.R. Inhibition by Ca2+ of carbamoylphosphate synthetase (ammonia) (1981), J. Biol. Chem., 256, 3443-3446.
[Cohen 1980] Cohen, N.S.; Raijman, L. The apparent Km of ATPMg for carbamoyl phosphate synthetase (ammonia) in situ (1980), J. Biol. Chem., 255, 3352-3357.
[Raijman 1976] Raijman, L.; Jones, M.E. Purification, composition, and some properties of rat liver carbamyl phosphate synthetase (ammonia) (1976), Arch. Biochem. Biophys., 175, 270-278.
[Smith 1988] Smith, D.D.; Campbell, J.W. Distribution of glutamine synthetase and carbamoyl-phosphate synthetase I in vertebrate liver (1988), Proc. Natl. Acad. Sci. USA, 85, 160-164.
[Alonso 1987] Alonso, E.; Rubio, V. Inactivation of mitochondrial carbamoyl phosphate synthetase induced by ascorbate, oxygen, and Fe3+ in the presence of acetylglutamate: protection by ATP and HCO3- and lack of inactivation of ornithine transcarbamylase (1987), Arch. Biochem. Biophys., 258, 342-350.
[Powers-Lee 1987] Powers-Lee, S.G.; Mastico, R.A.; Bendayan, M. The interaction of rat liver carbamoyl phosphate synthetase and ornithine transcarbamoylase with inner mitochondrial membranes (1987), J. Biol. Chem., 262, 15683-15688.
[Cerdan 1984] Cerdan, S.; Lusty, C.J.; Davis, K.N.; Jacobson, J.A.; Williamson, J.R. Role of calcium as an inhibitor of rat liver carbamylphosphate synthetase I (1984), J. Biol. Chem., 259, 323-331.
[Lusty 1981] Lusty, C.J. Catalytically active monomer and dimer forms of rat liver carbamoyl-phosphate synthetase (1981), Biochemistry, 20, 3665-3675.
[Britton 1981] Britton, H.G.; Rubio, V.; Grisolia, S. Synthesis of carbamoyl phosphate by carbamoyl phosphate synthetase I in the absence of acetylglutamate. Activation of the enzyme by cryoprotectants (1981), Biochem. Biophys. Res. Commun., 99, 1131-1137.
[Rubio 1981] Rubio, V.; Ramponi, G.; Grisolia, S. Carbamoyl phosphate synthetase I of human liver. Purification, some properties and immunological cross-reactivity with the rat liver enzyme (1981), Biochim. Biophys. Acta, 659, 150-160.
[Pierson 1980] Pierson, D.L.; Brien, J.M. Human carbamylphosphate synthetase I. Stabilization, purification, and partial characterization of the enzyme from human liver (1980), J. Biol. Chem., 255, 7891-7895.
[Mori 1978] Mori, M.; Cohen, P.P. Preparation of crystalline carbamyl phosphate synthetase-I from frog liver (1978), J. Biol. Chem., 253, 8337-8339.
[Lusty 1978a] Lusty, C.J. Carbamyl phosphate synthetase. Bicarbonate-dependent hydrolysis of ATP and potassium activation (1978), J. Biol. Chem., 253, 4270-4278.
[Lusty 1978b] Lusty, C.J. Carbamoylphosphate synthetase I of rat-liver mitochondria. Purification, properties, and polypeptide molecular weight (1978), Eur. J. Biochem., 85, 373-383.
[Clarke 1976] Clarke, S. A major polypeptide component of rat liver mitochondria: carbamyl phosphate synthetase (1976), J. Biol. Chem., 251, 950-961.
[Tatibana 1972] Tatibana, M.; Shigesada, K. Two carbamyl phosphate synthetases of mammals: specific roles in control of pyrimidine and urea biosynthesis (1972), Adv. Enzyme Regul., 10, 249-271.
[Elliott 1973] Elliott, K.R.F.; Tipton, K.F. Purification and characterisation of carbamoyl phosphate synthetase from beef liver (1973), FEBS Lett., 37, 79-81.
[Brandt 1991] Brandt, M.; Powers-Lee, S.G. The interaction of cardiolipin with rat liver carbamoyl phosphate synthetase I (1991), Arch. Biochem. Biophys., 290, 14-20.
[Alonso 1992] Alonso, E.; Cervera, J.; Garcia-Espana, A.; Bendala, E.; Rubio, V. Oxidative inactivation of carbamoyl phosphate synthetase (ammonia). Mechanism and sites of oxidation, degradation of the oxidized enzyme, and inactivation by glycerol, EDTA, and thiol protecting agents (1992), J. Biol. Chem., 267, 4524-4532.
[Durbecq 1997] Durbecq, V.; Legrain, C.; Roovers, M.; Pierard, A.; Glansdorff, N. The carbamate kinase-like carbamoyl phosphate synthetase of the hyperthermophilic archaeon Pyrococcus furiosus, a missing link in the evolution of carbamoyl phosphate biosynthesis (1997), Proc. Natl. Acad. Sci. USA, 94, 12803-12808.
[Alonso 1988] Alonso, M.J.; De Arriaga, D.; Soler, J. Carbamoyl-phosphate synthase in Phycomyces blakesleeanus (1988), Biochim. Biophys. Acta, 955, 175-186.
[Britton 1990] Britton, H.G.; Garcia-Espana, A.; Goya, P.; Rozas, I.; Rubio, V. A structure-reactivity study of the binding of acetylglutamate to carbamoyl phosphate synthetase I (1990), Eur. J. Biochem., 188, 47-53.
[Garcia-Espana 1991] Garcia-Espana, A.; Alonso, E.; Rubio, V. Influence of anions on the activation of carbamoyl phosphate synthetase (ammonia) by acetylglutamate: implications for the activation of the enzyme in the mitochondria (1991), Arch. Biochem. Biophys., 288, 414-420.
[Ramon-Maiques 2000] Ramon-Maiques, S.; Marina, A.; Uriarte, M.; Fita, I.; Rubio, V. The 1.5 A resolution crystal structure of the carbamate kinase-like carbamoyl phosphate synthetase from the hyperthermophilic Archaeon pyrococcus furiosus, bound to ADP, confirms that this thermostable enzyme is a carbamate kinase, and provides insight into substrate binding and stability in carbamate kinases (2000), J. Mol. Biol., 299, 463-476.
[Uriarte 1999] Uriarte, M.; Marina, A.; Ramon-Maiques, S.; Fita, I.; Rubio, V. The carbamoyl-phosphate synthetase of Pyrococcus furiosus is enzymologically and structurally a carbamate kinase (1999), J. Biol. Chem., 274, 16295-16303.
[Purcarea 2001] Purcarea, C.; Herve, G.; Cunin, R.; Evans, D.R. Cloning, expression, and structure analysis of carbamate kinase-like carbamoyl phosphate synthetase from Pyrococcus abyssi (2001), Extremophiles, 5, 229-239.
[Summar 2004a] Summar, M.L.; Gainer, J.V.; Pretorius, M.; Malave, H.; Harris, S.; Hall, L.D.; Weisberg, A.; Vaughan, D.E.; Christman, B.W.; Brown, N.J. Relationship between carbamoyl-phosphate synthetase genotype and systemic vascular function (2004), Hypertension, 43, 186-191.
[Corvi 2001] Corvi, M.M.; Soltys, C.L.; Berthiaume, L.G. Regulation of mitochondrial carbamoyl-phosphate synthetase 1 activity by active site fatty acylation (2001), J. Biol. Chem., 276, 45704-45712.
[Eroglu 2002] Eroglu, B.; Powers-Lee, S.G. Unmasking a functional allosteric domain in an allosterically nonresponsive carbamoyl-phosphate synthetase (2002), J. Biol. Chem., 277, 45466-45472.
[Saeed-Kothe 2002] Saeed-Kothe, A.; Powers-Lee, S.G. Specificity determining residues in ammonia- and glutamine-dependent carbamoyl phosphate synthetases (2002), J. Biol. Chem., 277, 7231-7238.
[Saeed-Kothe 2003] Saeed-Kothe, A.; Powers-Lee, S.G. Gain of glutaminase function in mutants of the ammonia-specific frog carbamoyl phosphate synthetase (2003), J. Biol. Chem., 278, 26722-26726.
[Saha 1999] Saha, N.; Das, L.; Dutta, S. Types of carbamyl phosphate synthetases and subcellular localization of urea cycle and related enzymes in air-breathing walking catfish, Clarias batrachus (1999), J. Exp. Zool., 283, 121-130.
[Davis 2000] Davis, J.A.; Greer, F.R.; Benevenga, N.J. Comparison of total body urea production potential with total body carbamoyl phosphate synthetase (CPS-1) activity in newborn piglets infused with alanine at 50% of resting energy expenditure for 36 hours (2000), J. Nutr., 130, 1978-1983.
[Huo 2005] Huo, R.; Zhu, H.; Lu, L.; Ying, L.; Xu, M.; Xu, Z.; Li, J.; Zhou, Z.; Sha, J. Molecular cloning, identification and characteristics of a novel isoform of carbamyl phosphate synthetase I in human testis (2005), J. Biochem. Mol. Biol., 38, 28-33.
[Wright 2004] Wright, P.; Anderson, P.; Weng, L.; Frick, N.; Wong, W.P.; Ip, Y.K. The crab-eating frog,Rana cancrivora, up-regulates hepatic carbamoyl phosphate synthetase I activity and tissue osmolyte levels in response to increased salinity (2004), J. Exp. Zool. A, 301, 559-568.
[Summar 2004b] Summar, M.L.; Hall, L.; Christman, B.; Barr, F.; Smith, H.; Kallianpur, A.; Brown, N.; Yadav, M.; Willis, A.; Eeds, A.; Cermak, E.; Summar, S.; Wilson, A.; Arvin, M.; Putnam, A.; Wills, M.; Cunningham, G. Environmentally determined genetic expression: clinical correlates with molecular variants of carbamyl phosphate synthetase I (2004), Mol. Genet. Metab., 81 Suppl 1, S12-19.
[Hoogenkamp 2006] Hoogenkamp, M.; Stallen, J.M.; Lamers, W.H.; Gaemers, I.C. In vivo footprinting of the carbamoylphosphate synthetase I cAMP-response unit indicates important roles for FoxA and PKA in formation of the enhanceosome (2006), Biochimie, 88, 1357-1366.
[Schoneveld 2007] Schoneveld, O.J.; Hoogenkamp, M.; Stallen, J.M.; Gaemers, I.C.; Lamers, W.H. cyclicAMP and glucocorticoid responsiveness of the rat carbamoylphosphate synthetase gene requires the interplay of upstream regulatory units (2007), Biochimie, 89, 574-580.
[Crouser 2006] Crouser, E.D.; Julian, M.W.; Huff, J.E.; Struck, J.; Cook, C.H. Carbamoyl phosphate synthase-1: a marker of mitochondrial damage and depletion in the liver during sepsis (2006), Crit. Care Med., 34, 2439-2446.
[Hoogenkamp 2007] Hoogenkamp, M.; Gaemers, I.C.; Schoneveld, O.J.; Das, A.T.; Grange, T.; Lamers, W.H. Hepatocyte-specific interplay of transcription factors at the far-upstream enhancer of the carbamoylphosphate synthetase gene upon glucocorticoid induction (2007), FEBS J., 274, 37-45.
[Kim 2007] Kim, H.S.; Kim, J.M.; Roh, K.B.; Lee, H.H.; Kim, S.J.; Shin, Y.H.; Lee, B.L. Rat liver 10-formyltetrahydrofolate dehydrogenase, carbamoyl phosphate synthetase 1 and betaine homocysteine S-methytransferase were co-purified on Kunitz-type soybean trypsin inhibitor-coupled sepharose CL-4B (2007), J. Biochem. Mol. Biol., 40, 604-609.
[Lindley 2007] Lindley, T.E.; Laberge, T.; Hall, A.; Hewett-Emmett, D.; Walsh, P.J.; Anderson, P.M. Sequence, expression and evolutionary relationships of carbamoyl phosphate synthetase I in the toad Xenopus laevis (2007), J. Exp. Zool. A, 307A, 163-175.
[Canter 2007] Canter, J.A.; Summar, M.L.; Smith, H.B.; Rice, G.D.; Hall, L.D.; Ritchie, M.D.; Motsinger, A.A.; Christian, K.G.; Drinkwater, D.C.; Scholl, F.G.; Dyer, K.L.; Kavanaugh-McHugh, A.L.; Barr, F.E. Genetic variation in the mitochondrial enzyme carbamyl-phosphate synthetase I predisposes children to increased pulmonary artery pressure following surgical repair of congenital heart defects: a validated genetic association study (2007), Mitochondrion, 7, 204-210.
[Poyck 2008] Poyck, P.P.; Hoekstra, R.; Vermeulen, J.L.; van Wijk, A.C.; Chamuleau, R.A.; Hakvoort, T.B.; van Gulik, T.M.; Lamers, W.H. Expression of glutamine synthetase and carbamoylphosphate synthetase I in a bioartificial liver: markers for the development of zonation in vitro (2008), Cells Tissues Organs, 188, 259-269.
[Hart 2008] Hart, E.J.; Powers-Lee, S.G. Role of Cys1327 and Cys1337 in redox sensitivity and allosteric monitoring in human carbamoyl phosphate synthetase (2008), J. Biol. Chem., 284, 5977-5985.
[Ahuja 2008] Ahuja, V.; Powers-Lee, S.G. Human carbamoyl-phosphate synthetase: insight into N-acetylglutamate interaction and the functional effects of a common single nucleotide polymorphism (2008), J. Inherit. Metab. Dis., 31, 481-491.
[Butler 2008] Butler, S.L.; Dong, H.; Cardona, D.; Jia, M.; Zheng, R.; Zhu, H.; Crawford, J.M.; Liu, C. The antigen for Hep Par 1 antibody is the urea cycle enzyme carbamoyl phosphate synthetase 1 (2008), Lab. Invest., 88, 78-88.
[Ogura 2010] Ogura, M.; Nakamura, Y.; Tanaka, D.; Zhuang, X.; Fujita, Y.; Obara, A.; Hamasaki, A.; Hosokawa, M.; Inagaki, N. Overexpression of SIRT5 confirms its involvement in deacetylation and activation of carbamoyl phosphate synthetase 1 (2010), Biochem. Biophys. Res. Commun., 393, 73-78.
[Pekkala 2009] Pekkala, S.; Martinez, A.I.; Barcelona, B.; Gallego, J.; Bendala, E.; Yefimenko, I.; Rubio, V.; Cervera, J. Structural insight on the control of urea synthesis: identification of the binding site for N-acetyl-L-glutamate, the essential allosteric activator of mitochondrial carbamoyl phosphate synthetase (2009), Biochem. J., 424, 211-220.
[Ono 2009] Ono, H.; Suto, T.; Kinoshita, Y.; Sakano, T.; Furue, T.; Ohta, T. A case of carbamoyl phosphate synthetase 1 deficiency presenting symptoms at one month of age (2009), Brain Dev., 31, 779-781.
[Nakagawa 2009] Nakagawa, T.; Lomb, D.J.; Haigis, M.C.; Guarente, L. SIRT5 deacetylates carbamoyl phosphate synthetase 1 and regulates the urea cycle (2009), Cell, 137, 560-570.
[Klaus 2009] Klaus, V.; Vermeulen, T.; Minassian, B.; Israelian, N.; Engel, K.; Lund, A.M.; Roebrock, K.; Christensen, E.; Haeberle, J. Highly variable clinical phenotype of carbamylphosphate synthetase 1 deficiency in one family: an effect of allelic variation in gene expression? (2009), Clin. Genet., 76, 263-269.
[Kostiuk 2009] Kostiuk, M.A.; Keller, B.O.; Berthiaume, L.G. Non-radioactive detection of palmitoylated mitochondrial proteins using an azido-palmitate analogue (2009), Methods Enzymol., 457, 149-165.
[Moore 2009] Moore, P.E.; Ryckman, K.K.; Williams, S.M.; Patel, N.; Summar, M.L.; Sheller, J.R. Genetic variants of GSNOR and ADRB2 influence response to albuterol in African-American children with severe asthma (2009), Pediatr. Pulmonol., 44, 649-654.
[Liu 2011] Liu, H.; Dong, H.; Robertson, K.; Liu, C. DNA methylation suppresses expression of the urea cycle enzyme carbamoyl phosphate synthetase 1 (CPS1) in human hepatocellular carcinoma (2011), Am. J. Pathol., 178, 652-661.
[Haeberle 2011] Haeberle, J.; Shchelochkov, O.A.; Wang, J.; Katsonis, P.; Hall, L.; Reiss, S.; Eeds, A.; Willis, A.; Yadav, M.; Summar, S.; Summar, S.; Lichtarge, O.; Rubio, V.; Wong, L.J.; Summar, M. Molecular defects in human carbamoy phosphate synthetase I: mutational spectrum, diagnostic and protein structure considerations (2011), Hum. Mutat., 32, 579-589.
[Purcarea 1996] Purcarea, C.; Simon, V.; Prieur, D.; Herve, G. Purification and characterization of carbamoyl-phosphate synthetase from the deep-sea hyperthermophilic archaebacterium Pyrococcus abyssi (1996), Eur. J. Biochem., 236, 189-199.
[Takakusa 2012] Takakusa, H.; Mohar, I.; Kavanagh, T.J.; Kelly, E.J.; Kaspera, R.; Nelson, S.D. Protein tyrosine nitration of mitochondrial carbamoyl phosphate synthetase 1 and its functional consequences (2012), Biochem. Biophys. Res. Commun., 420, 54-60.
[Lopes-Marques 2012] Lopes-Marques, M.; Igrejas, G.; Amorim, A.; Azevedo, L. Human carbamoyl phosphate synthetase I (CPSI): insights on the structural role of the unknown function domains (2012), Biochem. Biophys. Res. Commun., 421, 409-412.
[Diez-Fernandez 2013] Diez-Fernandez, C.; Martinez, A.I.; Pekkala, S.; Barcelona, B.; Perez-Arellano, I.; Guadalajara, A.M.; Summar, M.; Cervera, J.; Rubio, V. Molecular characterization of carbamoyl-phosphate synthetase (CPS1) deficiency using human recombinant CPS1 as a key tool (2013), Hum. Mutat., 34, 1149-1159.
[Ip 2012] Ip, Y.K.; Loong, A.M.; Chng, Y.R.; Hiong, K.C.; Chew, S.F. Hepatic carbamoyl phosphate synthetase (CPS) I and urea contents in the hylid tree frog, Litoria caerulea: transition from CPS III to CPS I (2012), J. Comp. Physiol. B, 182, 1081-1094.
[Popa 2012] Popa, E.; Perera, N.; Kibedi-Szabo, C.Z.; Guy-Evans, H.; Evans, D.R.; Purcarea, C. The smallest active carbamoyl phosphate synthetase was identified in the human gut archaeon Methanobrevibacter smithii (2012), J. Mol. Microbiol. Biotechnol., 22, 287-299.
[Wang 2017] Wang, Y.; Chang, L.; Zhai, J.; Wu, Q.; Wang, D.; Wang, Y. Generation of carbamoyl phosphate synthetase 1 reporter cell lines for the assessment of ammonia metabolism (2017), J. Cell. Mol. Med., 21, 3214-3223 .
[Nohara 2015] Nohara, K.; Shin, Y.; Park, N.; Jeong, K.; He, B.; Koike, N.; Yoo, S.; Chen, Z. Ammonia-lowering activities and carbamoyl phosphate synthetase 1 (Cps1) induction mechanism of a natural flavonoid (2015), Nutr. Metab., 12, 23 .
[Lee 2014] Lee, Y.Y.; Li, C.F.; Lin, C.Y.; Lee, S.W.; Sheu, M.J.; Lin, L.C.; Chen, T.J.; Wu, T.F.; Hsing, C.H. Overexpression of CPS1 is an independent negative prognosticator in rectal cancers receiving concurrent chemoradiotherapy (2014), Tumour Biol., 35, 11097-11105 .